TP63: pathway-derived functional interactions
Reactome functional interaction network. Organism: Homo sapiens.

- TP63 acts on [activation, same complex] NOC2L.
- TP63 acts on [catalysis, expression control] SERPINB5.
- TP63 acts on [catalysis] ADGRB1, APAF1, CRYZ, DDB2, FAS, GADD45A, GADD45B, GADD45G, GTSE1, PTEN, THBS1, TNFRSF10A, TNFRSF10B, TP53I3, VAT1, VAT1L.
- TP63 acts on and is acted on by [activation, catalysis, same complex, shared input] MDM2.
- TP63 acts on and is acted on by [activation, catalysis] PML.
- TP63 inhibits (-) [inhibition] PIK3CA.
- TP63 inhibits (-) and is acted on by [activation, expression control, inhibition] TP53.
- TP63 inhibits (-) and is acted on by [catalysis, expression control, inhibition, same complex, shared input] EP300.
- TP63 is acted on by [activation] ABL1, BTRC, CABLES1, FBXW7, IKBKB, ITCH, NQO1, PLK1, RACK1, SFN, WWP1.
- TP63 is acted on by [catalysis] CHEK2, CREBBP, HTT, IGBP1, KAT6B, MAPK11, MAPK12, MAPK13, MAPK14, SIRT1.
- TP63 is acted on by [expression control] BATF, EBF1, MEF2A, NFKB1, RXRA, SMC3, TCF12.
- TP63 is functionally linked, without direction, to [activation, inhibition, same complex, shared input] CDKN2A.
- TP63 is functionally linked, without direction, to [same complex, shared input] COP1, GSK3B, PPP1R13B, PPP1R13L, PPP2R5A, SP1, SSRP1, TP53BP2.
- TP63 is inhibited by (-) [inhibition] HDAC1, MTA2, STXBP4.